A tailoring enzyme of natural product biosynthesis.

Organism: Streptomyces aculeolatus
Cluster: napyradiomycin A80915C, napyradiomycin 2, napyradiomycin 3, napyradiomycin 4 (MIBiG BGC0001079)
Cofactors: SAM

Reaction 1: methylation
  O=C1C(O)=CC(=O)c2c(O)cc(O)cc21 => Cc1c(O)cc2c(c1O)C(=O)C=C(O)C2=O [intermediate]
  reaction SMARTS: [#8:1]-[#6:2]1:[#6:8]:[#6:7]2-[#6:9](-[#6:11](=[#6:13]-[#6:14](=[#8:15])-[#6:6]:2:[#6:4](-[#8:5]):[#6:3]:1)-[#8:12])=[#8:10]>>[#8:1]-[#6:2]1:[#6:8]:[#6:7]2-[#6:9](-[#6:11](=[#6:13]-[#6:14](=[#8:15])-[#6:6]:2:[#6:4](-[#8:5]):[#6:3]:1-[#6])-[#8:12])=[#8:10]
  evidence: Inference from genomic data and chemical structure; doi:10.1074/jbc.M611046200, doi:10.1021/ja201088k

References: doi:10.1074/jbc.M611046200

The enzyme is NapB5, C-methyltransferase (MITE MITE0000085; uniprot A7KH06, genpept ABS50465.1).